Curated chemical-gene interactions, Comparative Toxicogenomics Database
Organism: Oryctolagus cuniculus

Effects on cell and tissue processes:
- the compound results in increased negative regulation of voltage-gated potassium channel activity, in Aorta (PMID 32717242)
- the compound results in decreased positive regulation of potassium ion export across plasma membrane, in Carotid Arteries (PMID 27421582)
- Acetylcholine promotes the reaction [the compound results in decreased positive regulation of potassium ion export across plasma membrane], in Carotid Arteries (PMID 27421582)
- the compound inhibits the reaction [empagliflozin inhibits the reaction [Phenylephrine results in increased positive regulation of vasoconstriction]], in Aorta (PMID 32717242)
- the compound inhibits the reaction [remogliflozin etabonate results in increased vasodilation], in Femoral Artery (PMID 39788209)

Compound: 4-Aminopyridine (MeSH D015761)
